Flunitrazepam
Homo sapiens, Comparative Toxicogenomics Database, MeSH D005445

Flunitrazepam results in decreased activity of protein:
- AKR1C1, AKR1C2, AKR1C3, AKR1C4 (PMID 11995921)
- UGT1A1, UGT1A3, UGT2B15 (PMID 15334623)

Interactions in context:
- CYP3A4 protein affects the reaction [Flunitrazepam results in increased activity of CASP3 protein] (PMID 19005028)
- CYP3A4 protein affects the reaction [Flunitrazepam results in increased activity of CASP7 protein] (PMID 19005028)
- [bromperidol co-treated with Flunitrazepam] results in increased expression of CRP protein (PMID 15298663)
- Flunitrazepam inhibits the reaction [Adenosine-5'-(N-ethylcarboxamide) results in increased expression of CXCL8 protein] (PMID 23266380)
- CYP2C19 protein results in increased metabolism of Flunitrazepam (PMID 10911933)
- CYP3A4 protein results in increased hydroxylation of Flunitrazepam (PMID 15383492)
- CYP3A4 protein results in increased metabolism of and results in increased activity of Flunitrazepam (PMID 19005028)
- Flunitrazepam promotes the reaction [CYP3A4 protein results in increased oxidation of 7-benzyloxy-4-trifluoromethylcoumarin] (PMID 19299527)
- CYP3A5 protein results in increased hydroxylation of Flunitrazepam (PMID 15383492)
- 2,6-diisopropyl-4-(3-(3-methyl-3H-diazirin-3-yl)propyl)phenol promotes the reaction [Flunitrazepam binds to [GABRA1 protein binds to GABRB3 protein binds to GABRG2 protein]] (PMID 22029276)
- Flunitrazepam binds to and results in increased activity of [GABRA1 protein binds to GABRB3 protein binds to GABRG2 protein] (PMID 8632757)
- Flunitrazepam binds to [GABRA1 protein binds to GABRB3 protein binds to GABRG2 protein] (PMID 22029276)
- Propofol affects the reaction [Flunitrazepam binds to [GABRA1 protein binds to GABRB3 protein binds to GABRG2 protein]] (PMID 22029276)

Effects on cell and tissue processes:
- [Alcuronium co-treated with Flunitrazepam co-treated with Thiopental] results in increased histamine secretion mediated by immunoglobulin, in Plasma (PMID 1377455)
- Nalbuphine promotes the reaction [[Alcuronium co-treated with Flunitrazepam co-treated with Thiopental] results in increased histamine secretion mediated by immunoglobulin], in Plasma (PMID 1377455)
